Compound: 2,4,5-Trimethylaniline
KEGG compound C19539

[Properties]
Formula: C9H13N
Exact mass: 135.1048
Mol weight: 135.21

[Cross-references]
CAS: 137-17-7
PubChem: 124490211
ChEBI: 82544
